Afap1 (MGI:MGI:1917542)
GO-CAM causal activity model. Organism: Mus musculus.
Gene products: Afap1

Activities:
1. activity of Afap1 [PMID 25043309]
   is causally upstream of or within lactation [PMID 25043309]
2. activity of Afap1 [PMID 25043309]
   is causally upstream of or within lipid biosynthetic process [PMID 25043309]
3. molecular adaptor activity, enabled by Afap1 [PMID 25043309]
4. protein binding, enabled by Afap1 [PMID 25043309]
Other statements:
- Afap1 (active in plasma membrane (part of luminal epithelial cell of mammary gland)) [PMID 25043309]